Organism: Homo sapiens
Source: CORUM
Cell line: migratory HUVEC cells
Purification: coimmunoprecipitation
Reference: PMID 16651416

Subunits (2):
- DPP4 (dipeptidyl peptidase 4): Dipeptidyl peptidase 4
- FAP (fibroblast activation protein alpha): Prolyl endopeptidase FAP

Complex: DPP4-FAP complex
The DPP4-FAP complex facilitates the local degradation of the extracellular matrix and the invasion of the endothelial cells into collagenous matrices.
Functions: angiogenesis; proteolysis; lamellipodium
Disease: The DPP4-FAP complex is involved in tumor angiogenesis. Immunohistochemical studies of human invasive ductal breast carcinoma specimens have resulted in the demonstration that DPP4 and seprase (FAP) are colocalized on endothelial cells of capillary-like microvessels but not large vessels within the tumor.
